Compound: [Lipoyl-carrier protein E2]-N6-octanoyl-L-lysine
KEGG compound C22160
Also called: [E2 protein]-N6-octanoyl-L-lysine

## Properties
- Formula: C8H16NOR

## Reactions
- [Lipoyl-carrier protein E2]-N6-octanoyl-L-lysine + [Fe-S] cluster scaffold protein carrying a [4Fe-4S]2+ cluster + 2 S-Adenosyl-L-methionine + 2 Reduced [2Fe-2S] ferredoxin + 8 H+ <=> Enzyme N6-(dihydrolipoyl)lysine + [Fe-S] cluster scaffold protein + 2 Hydrogen sulfide + 4 Fe2+ + 2 L-Methionine + 2 5'-Deoxyadenosine + 2 Oxidized [2Fe-2S] ferredoxin (R12423, EC 2.8.1.8)
- [Glycine cleavage system H]-N6-octanoyl-L-lysine + Lipoyl-carrier protein E2 <=> Glycine cleavage system H + [Lipoyl-carrier protein E2]-N6-octanoyl-L-lysine (R12425)
- Octanoyl-[acp] + Lipoyl-carrier protein E2 <=> [Lipoyl-carrier protein E2]-N6-octanoyl-L-lysine + Acyl-carrier protein (R12427, EC 2.3.1.181)
- ATP + Octanoic acid + Lipoyl-carrier protein E2 <=> [Lipoyl-carrier protein E2]-N6-octanoyl-L-lysine + AMP + Diphosphate (R12429, EC 6.3.1.20)
- Octanoyl-CoA + Lipoyl-carrier protein E2 <=> [Lipoyl-carrier protein E2]-N6-octanoyl-L-lysine + CoA (R12431, EC 2.3.1.-)

## Pathways
- Lipoic acid metabolism (map00785)
- Metabolic pathways (map01100)
- Biosynthesis of cofactors (map01240)

## Modules
- Lipoic acid biosynthesis, plants and bacteria, octanoyl-ACP => dihydrolipoyl-E2/H (M00881)
- Lipoic acid biosynthesis, octanoyl-CoA => dihydrolipoyl-E2 (M00884)

## Comment
- Generic compound in reaction hierarchy

## Cross-references
- PubChem: 405226351
